Fut4: innate immunity interactions
Curated in InnateDB. Organism: Mus musculus.

Stat4 interacts with Fut4 (transcriptional regulation; Fut4 dna). chromatin immunoprecipitation array, CD4-positive helper T cell, PMID 19710469